Gluconeogenesis in Buchnera aphidicola subsp. Baizongia pistaciae (strain Bp)

Class: Carbohydrate biosynthesis

Member: Glucose-6-phosphate isomerase, gene pgi (bbp_518), UniProt Q89A35, EC 5.3.1.9
  alpha-D-glucose 6-phosphate = beta-D-fructose 6-phosphate [RHEA:11816]
  Location: Cytoplasm
  Function: Catalyzes the reversible isomerization of glucose-6-phosphate to fructose-6-phosphate.
  Evidence for the pathway: by sequence model
Member: Triosephosphate isomerase, gene tpiA (bbp_285), UniProt P59462, EC 5.3.1.1
  D-glyceraldehyde 3-phosphate = dihydroxyacetone phosphate [RHEA:18585]
  Location: Cytoplasm
  Function: Involved in the gluconeogenesis. Catalyzes stereospecifically the conversion of dihydroxyacetone phosphate (DHAP) to D-glyceraldehyde-3-phosphate (G3P).
  Evidence for the pathway: by sequence model
